7-cyano-7-deazaguanine biosynthesis in Mannheimia succiniciproducens (strain KCTC 0769BP / MBEL55E)

Class: Purine metabolism

Member: 7-cyano-7-deazaguanine synthase, gene queC (MS1855), UniProt Q65RE8, EC 6.3.4.20
  7-carboxy-7-carbaguanine + NH4(+) + 2 ATP => 7-cyano-7-carbaguanine + 2 AMP + 2 diphosphate + 2 H(+) [RHEA:27982]
  7-carboxy-7-carbaguanine + ATP + H(+) => 7-carboxyadenylyl-7-carbaguanine + diphosphate [RHEA:85175]
  7-carboxyadenylyl-7-carbaguanine + NH4(+) => 7-amido-7-carbaguanine + AMP + 2 H(+) [RHEA:85179]
  7-amido-7-carbaguanine + ATP => 7-iminomethyladenylyl-7-carbaguanine + diphosphate [RHEA:85183]
  7-iminomethyladenylyl-7-carbaguanine => 7-cyano-7-carbaguanine + AMP + H(+) [RHEA:85187]
  Cofactors: Zn(2+)
  Evidence for the pathway: by sequence model
